Nostocyclopeptide A3 (cpd11366) in ModelSEED biochemistry

formula C41H56N8O9, charge 0, mass 804.0; SMILES CC[C@H](C)[C@@H]1NC(=O)[C@@H](CCC(N)=O)NC(=O)CNC(=O)[C@H](Cc2ccc(O)cc2)/N=C\[C@H](Cc2ccc(C)cc2)NC(=O)[C@@H]2C[C@H](C)CN2C(=O)[C@H](CO)NC1=O; InChIKey IFBHVTFUCLENGH-VHTRSIFJSA-N

KEGG C15725; MetaCyc CPD-10374

Formed in:
- H2O [inside] + ATP [inside] + Nostocyclopeptide A3 [outside] => ADP [inside] + Phosphate [inside] + H+ [inside] + Nostocyclopeptide A3 [inside] (rxn18597, EC 3.6.3.23)